Causal activity model. Organism: Mus musculus.

1. activity of Rogdi [PMID 38172607]
   occurs in: enamel [PMID 38172607]
   is causally upstream of or within regulation of pH [PMID 38172607]

2. activity of Rogdi [PMID 38172607]
   is causally upstream of or within gene expression [PMID 38172607]

3. activity of Rogdi [PMID 38172607]
   is causally upstream of or within neuromuscular process [PMID 38172607]

4. activity of Rogdi [PMID 38172607]
   is causally upstream of or within bone mineralization [PMID 38172607]

5. activity of Rogdi [PMID 38172607]
   is causally upstream of or within enamel mineralization [PMID 38172607]

6. activity of Rogdi [PMID 38172607]
   is causally upstream of or within amelogenesis [PMID 38172607]

7. activity of Rogdi [PMID 38172607]
   is causally upstream of or within memory [PMID 38172607]

8. activity of Rogdi [PMID 38172607]
   is causally upstream of or within circadian behavior [PMID 38172607]

9. activity of Rogdi [PMID 38172607]
   is causally upstream of or within locomotory behavior [PMID 38172607]

Gene products: Rogdi

Model: Rogdi mouse PMID:38172607